RLC (muscle) (Myosin light chain, regulatory, muscle)
Signalling relations curated in SPIKE. Organism: Homo sapiens.
Myosin II regulatory light chains, muscle isoforms

Family with members: MYL5, MYL11, MYL2, MYL9
Upstream: DAPK3 activates (+) RLC (muscle) by phosphorylation, acting on MYL5 [Niiro 2001, PMID 11384979]